O,O-diethyl dithiophosphate
Homo sapiens, Comparative Toxicogenomics Database, MeSH C059015

O,O-diethyl dithiophosphate results in increased expression of mRNA:
- IL1B, TNF (PMID 30978295)
